# eprosartan
Type: chemical
Organism: Homo sapiens
Identifier: CHEBI:4814

Targets:
1. eprosartan (chemical) down-regulates the activity of AGTR1 by chemical inhibition. PMID 1309870